Relations of Homo sapiens glycochenodeoxycholate in HumanCyc, through Pathway Commons
These relations were computed from reaction records, so a cited paper may support only one of the underlying steps.

glycochenodeoxycholate is produced from chenodeoxycholoyl-CoA(4-) [PMID 2037576, 8034703, 10884298, 11980911, 12543708, 12663868 and 1 more]; glycine zwitterion [PMID 2037576, 8034703, 10884298, 11980911, 12543708, 12663868 and 1 more].